5031414D18Rik: innate immunity interactions
Curated in InnateDB. Organism: Mus musculus.

5031414D18Rik interacts with Irf8 (physical association; 5031414D18Rik dna). chromatin immunoprecipitation array, macrophage, ascites, PMID 21731497